RPC19 (SGD:S000005057)
Organism: Saccharomyces cerevisiae S288C
Type: Gene Ontology causal activity model

Annotated activities:
- RPC19 acts in transcription by RNA polymerase I [direct assay: PMID 9837969]
- RPC19 acts in tRNA transcription by RNA polymerase III [direct assay: PMID 3905793]
Other statements:
- RPC19 (contributes to DNA-directed RNA polymerase activity) [direct assay: PMID 3905793]
- RPC19 (contributes to DNA-directed RNA polymerase activity) [direct assay: PMID 9837969]
- RPC19 (part of RNA polymerase I complex) [direct assay: PMID 9837969]
- RPC19 (part of RNA polymerase III complex) [direct assay: PMID 10611227]